Lime1 (Lck interacting transmembrane adaptor 1)
Mus musculus, PhosphoSitePlus regulatory sites

Protein type: Adaptor/scaffold; Membrane protein, integral
UniProt: Q9EQR5

Modified sites with a known effect (3):
- Y137 phosphorylation: STSSEATySNVGLAA | domain LIME1 | function: activity, induced | protein binding: GRB2 (induced) | PMID 16249387
- Y242 phosphorylation: PLGSDVEyEAINLRG | domain LIME1 | function: activity, induced; molecular association, regulation | protein binding: LYN (induced); Lck (induced) | PMID 14610044; 16249387
- Y261 phosphorylation: QGPLENVyESIKEMG | domain LIME1 | function: activity, induced; molecular association, regulation | protein binding: LYN (induced); Lck (induced) | PMID 14610044; 16249387
